Complex: PHF2-ARID5B histone lysine demethylase complex
Organism: Homo sapiens
Complex Portal accession: CPX-7861

Histone lysine demethylase which acts as a signal-sensing epigenetic determinant through removal of a repressive histone methylation mark on transcriptionally responsive promoters. Complex formation results in the demethylation of ARID5B by PHF2 and the subsequent recruitment of the complex to H3K9me2-marked promoters of specific genes regulated by transcription factor SOX9 (P48436) or the lipogenic transcription factor MLXIPL (Q9NP71).

Properties: PHF2 becomes an active H3K9Me2 demethylase through PKA-mediated phosphorylation.

Gene Ontology: histone H3K9 demethylase activity (GO:0032454); transcription initiation-coupled chromatin remodeling (GO:0045815); catalytic complex (GO:1902494)

Components:
1. PHF2 (Lysine-specific demethylase PHF2, UniProt O75151)
2. ARID5B (AT-rich interactive domain-containing protein 5B, UniProt Q14865)

EC: 1.14.11
Rhea reactions: RHEA:60192
Reactome: R-HSA-5423056
Evidence: physical interaction evidence used in manual assertion (ECO:0000353); intact:EBI-44438809
References: PMID 36596360, PMID 21532585